MNXR170777: reaction in the MetaNetX namespace

Reaction: echinenone (MNXM3591) + H2O (WATER) = 4,4-dihydroxy-all-trans-beta-carotene (MNXM746260)
Mass and charge balanced.
Compounds:
- echinenone (MNXM3591; chebi:4746), C40H54O, charge 0, SMILES CC1=C(/C=C/C(C)=C/C=C/C(C)=C/C=C/C=C(C)/C=C/C=C(C)/C=C/C2=C(C)C(=O)CCC2(C)C)C(C)(C)CCC1
- H2O (WATER; mnx:WATER), H2O, charge 0, SMILES [H]O[H]
- 4,4-dihydroxy-all-trans-beta-carotene (MNXM746260; chebi:140678), C40H56O2, charge 0, SMILES CC1=C(/C=C/C(C)=C/C=C/C(C)=C/C=C/C=C(C)/C=C/C=C(C)/C=C/C2=C(C)C(O)(O)CCC2(C)C)C(C)(C)CCC1

The same reaction in each source database:
- MetaCyc RXN-18958: 4,4-dihydroxy-beta,beta-carotene => echinenone + H2O
- Rhea 56732: 4,4-dihydroxy-all-trans-beta-carotene = echinenone + H2O
- ModelSEED rxn42730: 4,4-dihydroxy-beta,beta-carotene = H2O + Echinenone
